Organism: Homo sapiens
Source: CORUM
Cell line: HEK 293A cells
Purification: pull down
Reference: PMID 16103132

Subunits (2):
- POU2F2 (POU class 2 homeobox 2): POU domain, class 2, transcription factor 2
- TLE4 (TLE family member 4, transcriptional corepressor): Transducin-like enhancer protein 4

Complex: OCT2-TLE4 complex
Synonyms: POU2F2-TLE4 complex
Functions: DNA binding; nucleus; negative regulation of DNA-templated transcription
